SPIKE map: Hearing and Vision Proteins (part 4 of 4)

Organism: Homo sapiens

The genes related to Usher syndrome may shed light on proteins that play important roles in normal hearing, as well as in vision. Those proteins function in the development and maintenance of hair cells, the sensory cells in the inner ear, as well as in determining the structure and function of the sensory cells in the retina, the rods and cones. In some cases, the exact role of these genes in hearing and vision is unknown. Most of the mutations responsible for Usher syndrome lead to a loss of hair cells in the inner ear and a gradual loss of rods and cones in the retina. Mutations in Usher (USH) genes cause degeneration of these sensory cells, leading to visual and acoustic-vestibular deficits in humans. Several of the affected genes involved in Usher syndrome have been identified, including MY07A, USH1C, CDH23, PCDH15, SANS and others. In addition, many other proteins, not related to USH, are known to be expressed and to have roles in the ear as well as in the eye. These genes are implicated in all cell functions, e.g., the SIX1 pathway is involved in development, the BCL family has a role in DNA repair, the Tp53 and CASP networks are related to apoptosis. The HEarSpike map of hearing and vision shows interactions between proteins expressed both in the ear and in the eye.

475. Regulation_of_RHOU_on_PAK4_using_Physical Interaction (conformational transition): NonActive_PAK4 => Active_PAK4
   catalyst: Active_RHOU
476. Regulation_of_RHOU_on_PAK1_using_Physical Interaction (conformational transition): NonActive_PAK1 => Active_PAK1
   catalyst: Active_RHOU
477. Regulation_of_RHOU_on_PAK2_using_Physical Interaction (conformational transition): NonActive_PAK2 => Active_PAK2
   catalyst: Active_RHOU
478. Regulation_of_RHOU_on_PAK6_using_Physical Interaction (conformational transition): NonActive_PAK6 => Active_PAK6
   catalyst: Active_RHOU
479. Regulation_of_RHOU_on_PAK3_using_Physical Interaction (conformational transition): NonActive_PAK3 => Active_PAK3
   catalyst: Active_RHOU
480. Regulation_of_RHOV_on_PAK7_using_Physical Interaction (conformational transition): NonActive_PAK7 => Active_PAK7
   catalyst: Active_RHOV
481. Regulation_of_RHOV_on_PAK4_using_Physical Interaction (conformational transition): NonActive_PAK4 => Active_PAK4
   catalyst: Active_RHOV
482. Regulation_of_RHOV_on_PAK1_using_Physical Interaction (conformational transition): NonActive_PAK1 => Active_PAK1
   catalyst: Active_RHOV
483. Regulation_of_RHOV_on_PAK2_using_Physical Interaction (conformational transition): NonActive_PAK2 => Active_PAK2
   catalyst: Active_RHOV
484. Regulation_of_RHOV_on_PAK6_using_Physical Interaction (conformational transition): NonActive_PAK6 => Active_PAK6
   catalyst: Active_RHOV
485. Regulation_of_RHOV_on_PAK3_using_Physical Interaction (conformational transition): NonActive_PAK3 => Active_PAK3
   catalyst: Active_RHOV
486. Regulation_of_RHOC_on_PAK7_using_Physical Interaction (conformational transition): NonActive_PAK7 => Active_PAK7
   catalyst: Active_RHOC
487. Regulation_of_RHOC_on_PAK4_using_Physical Interaction (conformational transition): NonActive_PAK4 => Active_PAK4
   catalyst: Active_RHOC
488. Regulation_of_RHOC_on_PAK1_using_Physical Interaction (conformational transition): NonActive_PAK1 => Active_PAK1
   catalyst: Active_RHOC
489. Regulation_of_RHOC_on_PAK2_using_Physical Interaction (conformational transition): NonActive_PAK2 => Active_PAK2
   catalyst: Active_RHOC
490. Regulation_of_RHOC_on_PAK6_using_Physical Interaction (conformational transition): NonActive_PAK6 => Active_PAK6
   catalyst: Active_RHOC
491. Regulation_of_RHOC_on_PAK3_using_Physical Interaction (conformational transition): NonActive_PAK3 => Active_PAK3
   catalyst: Active_RHOC
492. Regulation_of_RHOJ_on_PAK7_using_Physical Interaction (conformational transition): NonActive_PAK7 => Active_PAK7
   catalyst: Active_RHOJ
493. Regulation_of_RHOJ_on_PAK4_using_Physical Interaction (conformational transition): NonActive_PAK4 => Active_PAK4
   catalyst: Active_RHOJ
494. Regulation_of_RHOJ_on_PAK1_using_Physical Interaction (conformational transition): NonActive_PAK1 => Active_PAK1
   catalyst: Active_RHOJ
495. Regulation_of_RHOJ_on_PAK2_using_Physical Interaction (conformational transition): NonActive_PAK2 => Active_PAK2
   catalyst: Active_RHOJ
496. Regulation_of_RHOJ_on_PAK6_using_Physical Interaction (conformational transition): NonActive_PAK6 => Active_PAK6
   catalyst: Active_RHOJ
497. Regulation_of_RHOJ_on_PAK3_using_Physical Interaction (conformational transition): NonActive_PAK3 => Active_PAK3
   catalyst: Active_RHOJ
498. Regulation_of_RHOT2_on_PAK7_using_Physical Interaction (conformational transition): NonActive_PAK7 => Active_PAK7
   catalyst: Active_RHOT2
499. Regulation_of_RHOT2_on_PAK4_using_Physical Interaction (conformational transition): NonActive_PAK4 => Active_PAK4
   catalyst: Active_RHOT2
500. Regulation_of_RHOT2_on_PAK1_using_Physical Interaction (conformational transition): NonActive_PAK1 => Active_PAK1
   catalyst: Active_RHOT2
501. Regulation_of_RHOT2_on_PAK2_using_Physical Interaction (conformational transition): NonActive_PAK2 => Active_PAK2
   catalyst: Active_RHOT2
502. Regulation_of_RHOT2_on_PAK6_using_Physical Interaction (conformational transition): NonActive_PAK6 => Active_PAK6
   catalyst: Active_RHOT2
503. Regulation_of_RHOT2_on_PAK3_using_Physical Interaction (conformational transition): NonActive_PAK3 => Active_PAK3
   catalyst: Active_RHOT2
504. Regulation_of_RHOB_on_PAK7_using_Physical Interaction (conformational transition): NonActive_PAK7 => Active_PAK7
   catalyst: Active_RHOB
505. Regulation_of_RHOB_on_PAK4_using_Physical Interaction (conformational transition): NonActive_PAK4 => Active_PAK4
   catalyst: Active_RHOB
506. Regulation_of_RHOB_on_PAK1_using_Physical Interaction (conformational transition): NonActive_PAK1 => Active_PAK1
   catalyst: Active_RHOB
507. Regulation_of_RHOB_on_PAK2_using_Physical Interaction (conformational transition): NonActive_PAK2 => Active_PAK2
   catalyst: Active_RHOB
508. Regulation_of_RHOB_on_PAK6_using_Physical Interaction (conformational transition): NonActive_PAK6 => Active_PAK6
   catalyst: Active_RHOB
509. Regulation_of_RHOB_on_PAK3_using_Physical Interaction (conformational transition): NonActive_PAK3 => Active_PAK3
   catalyst: Active_RHOB
510. Regulation_of_RND2_on_PAK7_using_Physical Interaction (conformational transition): NonActive_PAK7 => Active_PAK7
   catalyst: Active_RND2
511. Regulation_of_RND2_on_PAK4_using_Physical Interaction (conformational transition): NonActive_PAK4 => Active_PAK4
   catalyst: Active_RND2
512. Regulation_of_RND2_on_PAK1_using_Physical Interaction (conformational transition): NonActive_PAK1 => Active_PAK1
   catalyst: Active_RND2
513. Regulation_of_RND2_on_PAK2_using_Physical Interaction (conformational transition): NonActive_PAK2 => Active_PAK2
   catalyst: Active_RND2
514. Regulation_of_RND2_on_PAK6_using_Physical Interaction (conformational transition): NonActive_PAK6 => Active_PAK6
   catalyst: Active_RND2
515. Regulation_of_RND2_on_PAK3_using_Physical Interaction (conformational transition): NonActive_PAK3 => Active_PAK3
   catalyst: Active_RND2
516. Regulation_of_RHOG_on_PAK7_using_Physical Interaction (conformational transition): NonActive_PAK7 => Active_PAK7
   catalyst: Active_RHOG
517. Regulation_of_RHOG_on_PAK4_using_Physical Interaction (conformational transition): NonActive_PAK4 => Active_PAK4
   catalyst: Active_RHOG
518. Regulation_of_RHOG_on_PAK1_using_Physical Interaction (conformational transition): NonActive_PAK1 => Active_PAK1
   catalyst: Active_RHOG
519. Regulation_of_RHOG_on_PAK2_using_Physical Interaction (conformational transition): NonActive_PAK2 => Active_PAK2
   catalyst: Active_RHOG
520. Regulation_of_RHOG_on_PAK6_using_Physical Interaction (conformational transition): NonActive_PAK6 => Active_PAK6
   catalyst: Active_RHOG
521. Regulation_of_RHOG_on_PAK3_using_Physical Interaction (conformational transition): NonActive_PAK3 => Active_PAK3
   catalyst: Active_RHOG
522. Regulation_of_RND1_on_PAK7_using_Physical Interaction (conformational transition): NonActive_PAK7 => Active_PAK7
   catalyst: Active_RND1
523. Regulation_of_RND1_on_PAK4_using_Physical Interaction (conformational transition): NonActive_PAK4 => Active_PAK4
   catalyst: Active_RND1
524. Regulation_of_RND1_on_PAK1_using_Physical Interaction (conformational transition): NonActive_PAK1 => Active_PAK1
   catalyst: Active_RND1
525. Regulation_of_RND1_on_PAK2_using_Physical Interaction (conformational transition): NonActive_PAK2 => Active_PAK2
   catalyst: Active_RND1
526. Regulation_of_RND1_on_PAK6_using_Physical Interaction (conformational transition): NonActive_PAK6 => Active_PAK6
   catalyst: Active_RND1
527. Regulation_of_RND1_on_PAK3_using_Physical Interaction (conformational transition): NonActive_PAK3 => Active_PAK3
   catalyst: Active_RND1
528. Regulation_of_RND3_on_PAK7_using_Physical Interaction (conformational transition): NonActive_PAK7 => Active_PAK7
   catalyst: Active_RND3
529. Regulation_of_RND3_on_PAK4_using_Physical Interaction (conformational transition): NonActive_PAK4 => Active_PAK4
   catalyst: Active_RND3
530. Regulation_of_RND3_on_PAK1_using_Physical Interaction (conformational transition): NonActive_PAK1 => Active_PAK1
   catalyst: Active_RND3
531. Regulation_of_RND3_on_PAK2_using_Physical Interaction (conformational transition): NonActive_PAK2 => Active_PAK2
   catalyst: Active_RND3
532. Regulation_of_RND3_on_PAK6_using_Physical Interaction (conformational transition): NonActive_PAK6 => Active_PAK6
   catalyst: Active_RND3
533. Regulation_of_RND3_on_PAK3_using_Physical Interaction (conformational transition): NonActive_PAK3 => Active_PAK3
   catalyst: Active_RND3
534. Regulation_of_RHOQ_on_PAK7_using_Physical Interaction (conformational transition): NonActive_PAK7 => Active_PAK7
   catalyst: Active_RHOQ
535. Regulation_of_RHOQ_on_PAK4_using_Physical Interaction (conformational transition): NonActive_PAK4 => Active_PAK4
   catalyst: Active_RHOQ
536. Regulation_of_RHOQ_on_PAK1_using_Physical Interaction (conformational transition): NonActive_PAK1 => Active_PAK1
   catalyst: Active_RHOQ
537. Regulation_of_RHOQ_on_PAK2_using_Physical Interaction (conformational transition): NonActive_PAK2 => Active_PAK2
   catalyst: Active_RHOQ
538. Regulation_of_RHOQ_on_PAK6_using_Physical Interaction (conformational transition): NonActive_PAK6 => Active_PAK6
   catalyst: Active_RHOQ
539. Regulation_of_RHOQ_on_PAK3_using_Physical Interaction (conformational transition): NonActive_PAK3 => Active_PAK3
   catalyst: Active_RHOQ
540. Regulation_of_RHOF_on_PAK7_using_Physical Interaction (conformational transition): NonActive_PAK7 => Active_PAK7
   catalyst: Active_RHOF
541. Regulation_of_RHOF_on_PAK4_using_Physical Interaction (conformational transition): NonActive_PAK4 => Active_PAK4
   catalyst: Active_RHOF
542. Regulation_of_RHOF_on_PAK1_using_Physical Interaction (conformational transition): NonActive_PAK1 => Active_PAK1
   catalyst: Active_RHOF
543. Regulation_of_RHOF_on_PAK2_using_Physical Interaction (conformational transition): NonActive_PAK2 => Active_PAK2
   catalyst: Active_RHOF
544. Regulation_of_RHOF_on_PAK6_using_Physical Interaction (conformational transition): NonActive_PAK6 => Active_PAK6
   catalyst: Active_RHOF
545. Regulation_of_RHOF_on_PAK3_using_Physical Interaction (conformational transition): NonActive_PAK3 => Active_PAK3
   catalyst: Active_RHOF
546. Regulation_of_NGF_on_NTRK2_using_Physical Interaction (conformational transition): NonActive_NTRK2 => Active_NTRK2
   catalyst: Active_NGF
547. Regulation_of_NGF_on_NTRK1_using_Physical Interaction (conformational transition): NonActive_NTRK1 => Active_NTRK1
   catalyst: Active_NGF
548. Regulation_of_NGF_on_NTRK3_using_Physical Interaction (conformational transition): NonActive_NTRK3 => Active_NTRK3
   catalyst: Active_NGF
549. Regulation_of_NTF3_on_NTRK2_using_Physical Interaction (conformational transition): NonActive_NTRK2 => Active_NTRK2
   catalyst: Active_NTF3
550. Regulation_of_NTF3_on_NTRK1_using_Physical Interaction (conformational transition): NonActive_NTRK1 => Active_NTRK1
   catalyst: Active_NTF3
551. Regulation_of_NTF3_on_NTRK3_using_Physical Interaction (conformational transition): NonActive_NTRK3 => Active_NTRK3
   catalyst: Active_NTF3
552. Regulation_of_NTF4_on_NTRK2_using_Physical Interaction (conformational transition): NonActive_NTRK2 => Active_NTRK2
   catalyst: Active_NTF4
553. Regulation_of_NTF4_on_NTRK1_using_Physical Interaction (conformational transition): NonActive_NTRK1 => Active_NTRK1
   catalyst: Active_NTF4
554. Regulation_of_NTF4_on_NTRK3_using_Physical Interaction (conformational transition): NonActive_NTRK3 => Active_NTRK3
   catalyst: Active_NTF4
555. Regulation_of_BDNF_on_NTRK2_using_Physical Interaction (conformational transition): NonActive_NTRK2 => Active_NTRK2
   catalyst: Active_BDNF
556. Regulation_of_BDNF_on_NTRK1_using_Physical Interaction (conformational transition): NonActive_NTRK1 => Active_NTRK1
   catalyst: Active_BDNF
557. Regulation_of_BDNF_on_NTRK3_using_Physical Interaction (conformational transition): NonActive_NTRK3 => Active_NTRK3
   catalyst: Active_BDNF
558. Regulation_of_TP53_on_VDR_using_Transcription Regulation (transcription): mRNA_VDR => Active_VDR
   catalyst: Active_TP53
559. Regulation_of_BCL6_on_ATR_using_Transcription Regulation (transcription): mRNA_ATR => Active_ATR
   inhibitor: Active_BCL6
560. Regulation_of_NFkB_on_GADD45B_using_Transcription Regulation (transcription): mRNA_GADD45B => Active_GADD45B
   catalyst: Active_Nuclear factor kappa-B
561. Regulation_of_NFkB_on_IL18_using_Transcription Regulation (transcription): mRNA_IL18 => NonActive_IL18
   catalyst: Active_Nuclear factor kappa-B
562. Regulation_of_AP-1_I_on_IL6_using_Transcription Regulation (transcription): mRNA_IL6 => Active_IL6
   catalyst: Active_AP-1 JUN:FOS
563. Regulation_of_NF-Y_on_GHR_using_Transcription Regulation (transcription): mRNA_GHR => Active_GHR
   inhibitor: Active_NF-Y (trimer) transcription factor
564. Regulation_of_HIF-1_on_EPO_using_Transcription Regulation (transcription): mRNA_EPO => Active_EPO
   catalyst: Active_Hypoxia-inducible factor-1
565. Regulation_of_TP53_on_APC_using_Transcription Regulation (transcription): mRNA_APC => NonActive_APC
   inhibitor: Active_TP53
566. Regulation_of_NFE2L2_on_HMOX1_using_Transcription Regulation (transcription): mRNA_HMOX1 => Active_HMOX1
   catalyst: Active_NFE2L2
567. Regulation_of_STAT3_on_EGR1_using_Transcription Regulation (transcription): mRNA_EGR1 => NonActive_EGR1
   catalyst: Active_STAT3
568. Regulation_of_HIF-1_on_NOS2_using_Transcription Regulation (transcription): mRNA_NOS2 => Active_NOS2
   catalyst: Active_Hypoxia-inducible factor-1
569. Regulation_of_MYB_on_GATA3_using_Transcription Regulation (transcription): mRNA_GATA3 => NonActive_GATA3
   catalyst: Active_MYB
570. Regulation_of_HIF-1_on_EDN1_using_Transcription Regulation (transcription): mRNA_EDN1 => NonActive_EDN1
   catalyst: Active_Hypoxia-inducible factor-1
571. Regulation_of_EGR1_on_PDGFA_using_Transcription Regulation (transcription): mRNA_PDGFA => Active_PDGFA
   catalyst: Active_EGR1
572. Regulation_of_EGR1_on_IGF2_using_Transcription Regulation (transcription): mRNA_IGF2 => Active_IGF2
   catalyst: Active_EGR1
573. Regulation_of_MYB_on_COL1A2_using_Transcription Regulation (transcription): mRNA_COL1A2 => NonActive_COL1A2
   catalyst: Active_MYB
574. Regulation_of_MYB_on_COL1A1_using_Transcription Regulation (transcription): mRNA_COL1A1 => NonActive_COL1A1
   catalyst: Active_MYB
575. Regulation_of_TP53_on_MCL1_using_Transcription Regulation (transcription): mRNA_MCL1 => NonActive_MCL1
   inhibitor: Active_TP53
576. Regulation_of_HIF-1_on_HMOX1_using_Transcription Regulation (transcription): mRNA_HMOX1 => Active_HMOX1
   catalyst: Active_Hypoxia-inducible factor-1
577. Regulation_of_HIF-1_on_TFRC_using_Transcription Regulation (transcription): mRNA_TFRC => NonActive_TFRC
   catalyst: Active_Hypoxia-inducible factor-1
578. Regulation_of_HIF-1_on_CDKN1A_using_Transcription Regulation (transcription): mRNA_CDKN1A => NonActive_CDKN1A
   catalyst: Active_Hypoxia-inducible factor-1
579. Regulation_of_HIF-1_on_IGF2_using_Transcription Regulation (transcription): mRNA_IGF2 => Active_IGF2
   catalyst: Active_Hypoxia-inducible factor-1
580. Regulation_of_NF-Y_on_CDK1_using_Transcription Regulation (transcription): mRNA_CDK1 => Active_CDK1
   catalyst: Active_NF-Y (trimer) transcription factor
581. Regulation_of_STAT1_on_CDKN1B_using_Transcription Regulation (transcription): mRNA_CDKN1B => NonActive_CDKN1B
   catalyst: Active_STAT1
582. Regulation_of_EGR1_on_TP53_using_Transcription Regulation (transcription): mRNA_TP53 => NonActive_TP53
   catalyst: Active_EGR1
583. Regulation_of_STAT1_on_MYC_using_Transcription Regulation (transcription): mRNA_MYC => NonActive_MYC
   inhibitor: Active_STAT1
584. Regulation_of_TP53_on_FAS_using_Transcription Regulation (transcription): mRNA_FAS => Active_FAS
   catalyst: Active_TP53
585. Regulation_of_HIF-1_on_GAPDH_using_Transcription Regulation (transcription): mRNA_GAPDH => Active_GAPDH
   catalyst: Active_Hypoxia-inducible factor-1
586. Regulation_of_MYC_on_CDKN2A_using_Transcription Regulation (transcription): mRNA_CDKN2A => NonActive_CDKN2A
   catalyst: Active_MYC
587. Regulation_of_SIX1_on_LFNG_using_Translational Regulation (translation): mRNA_LFNG => Active_LFNG
   catalyst: Active_SIX1
588. Regulation_of_SIX1_on_HMX3_using_Translational Regulation (translation): mRNA_HMX3 => NonActive_HMX3
   inhibitor: Active_SIX1
589. Regulation_of_SIX1_on_DLX5_using_Transcription Regulation (transcription): mRNA_DLX5 => NonActive_DLX5
   inhibitor: Active_SIX1
590. Regulation_of_SIX1_on_OTX1_using_Transcription Regulation (transcription): mRNA_OTX1 => Active_OTX1
   catalyst: Active_SIX1
591. Regulation_of_AP-1_I_on_CD44_using_Transcription Regulation (transcription): mRNA_CD44 => Active_CD44
   catalyst: Active_AP-1 JUN:FOS
592. Regulation_of_NFkB_on_BCL2_using_Transcription Regulation (transcription): mRNA_BCL2 => NonActive_BCL2
   catalyst: Active_Nuclear factor kappa-B
593. Regulation_of_NFkB_on_TNF_using_Transcription Regulation (transcription): mRNA_TNF => Active_TNF
   catalyst: Active_Nuclear factor kappa-B
594. Regulation_of_AP-1_I_on_CXCL2_using_Transcription Regulation (transcription): mRNA_CXCL2 => Active_CXCL2
   catalyst: Active_AP-1 JUN:FOS
595. Regulation_of_AP-1_I_on_TNF_using_Transcription Regulation (transcription): mRNA_TNF => Active_TNF
   catalyst: Active_AP-1 JUN:FOS
596. Regulation_of_NFkB_on_BCL2L1_using_Transcription Regulation (transcription): mRNA_BCL2L1 => NonActive_BCL2L1
   catalyst: Active_Nuclear factor kappa-B
597. Regulation_of_AP-1_I_on_SPARC_using_Transcription Regulation (transcription): mRNA_SPARC => NonActive_SPARC
   inhibitor: Active_AP-1 JUN:FOS
598. Regulation_of_NFkB_on_FAS_using_Transcription Regulation (transcription): mRNA_FAS => Active_FAS
   catalyst: Active_Nuclear factor kappa-B
599. Regulation_of_SIX1_on_DACH1_using_Transcription Regulation (transcription): mRNA_DACH1 => Active_DACH1
   inhibitor: Active_SIX1
600. Regulation_of_SIX1_on_DACH2_using_Transcription Regulation (transcription): mRNA_DACH2 => Active_DACH2
   inhibitor: Active_SIX1
601. Regulation_of_TP53_on_RB1_using_Transcription Regulation (transcription): mRNA_RB1 => NonActive_RB1
   catalyst: Active_TP53
602. Regulation_of_TP53_on_PTK2_using_Transcription Regulation (transcription): mRNA_PTK2 => NonActive_PTK2
   inhibitor: Active_TP53
603. Regulation_of_POU4F3_on_BDNF_using_Transcription Regulation (transcription): mRNA_BDNF => NonActive_BDNF
   catalyst: Active_POU4F3
604. Regulation_of_ATOH1_on_POU4F3_using_Transcription Regulation (transcription): mRNA_POU4F3 => Active_POU4F3
   catalyst: Active_ATOH1
605. Regulation_of_TP53_on_CDKN1A_using_Transcription Regulation (transcription): mRNA_CDKN1A => NonActive_CDKN1A
   catalyst: Active_TP53
606. Regulation_of_POU4F3_on_GFI1_using_Transcription Regulation (transcription): mRNA_GFI1 => Active_GFI1
   catalyst: Active_POU4F3
607. Regulation_of_TP53_on_BAX_using_Transcription Regulation (transcription): mRNA_BAX => NonActive_BAX
   catalyst: Active_TP53
608. Regulation_of_SOX2_on_ATOH1_using_Transcription Regulation (transcription): mRNA_ATOH1 => NonActive_ATOH1
   catalyst: Active_SOX2
609. Regulation_of_AP-1_I_on_CDKN1A_using_Transcription Regulation (transcription): mRNA_CDKN1A => NonActive_CDKN1A
   inhibitor: Active_AP-1 JUN:FOS
610. Regulation_of_ATOH1_on_BARHL1_using_Transcription Regulation (transcription): mRNA_BARHL1 => Active_BARHL1
   catalyst: Active_ATOH1
611. Regulation_of_AP-1_I_on_IL10_using_Transcription Regulation (transcription): mRNA_IL10 => Active_IL10
   catalyst: Active_AP-1 JUN:FOS
612. Regulation_of_PROX1_on_GFI1_using_Translational Regulation (translation): mRNA_GFI1 => Active_GFI1
   inhibitor: Active_PROX1
613. Regulation_of_GFI1_on_CDKN1C_using_Translational Regulation (translation): mRNA_CDKN1C => NonActive_CDKN1C
   catalyst: Active_GFI1
614. Regulation_of_PROX1_on_ATOH1_using_Transcription Regulation (transcription): mRNA_ATOH1 => NonActive_ATOH1
   inhibitor: Active_PROX1
615. Regulation_of_PAX3_on_DACH2_using_Transcription Regulation (transcription): mRNA_DACH2 => Active_DACH2
   catalyst: Active_PAX3
616. Regulation_of_TP53_on_GADD45A_using_Transcription Regulation (transcription): mRNA_GADD45A => Active_GADD45A
   catalyst: Active_TP53
617. Regulation_of_MAPK14_on_GADD45A_using_Transcription Regulation (transcription): mRNA_GADD45A => Active_GADD45A
   catalyst: Active_MAPK14
618. Regulation_of_EGR1_on_ID3_using_Transcription Regulation (transcription): mRNA_ID3 => Active_ID3
   catalyst: Active_EGR1
619. Regulation_of_AP-1_I_on_BDNF_using_Transcription Regulation (transcription): mRNA_BDNF => NonActive_BDNF
   catalyst: Active_AP-1 JUN:FOS
620. Regulation_of_AP-1_I_on_CCL2_using_Transcription Regulation (transcription): mRNA_CCL2 => Active_CCL2
   catalyst: Active_AP-1 JUN:FOS
621. Regulation_of_AP-1_I_on_ICAM1_using_Transcription Regulation (transcription): mRNA_ICAM1 => Active_ICAM1
   catalyst: Active_AP-1 JUN:FOS
622. Regulation_of_NF-Y_on_GADD45A_using_Transcription Regulation (transcription): mRNA_GADD45A => Active_GADD45A
   catalyst: Active_NF-Y (trimer) transcription factor
623. Regulation_of_TP53_on_TP53_using_Transcription Regulation (transcription): mRNA_TP53 => NonActive_TP53
   catalyst: Active_TP53
624. Regulation_of_BCL6_on_TP53_using_Transcription Regulation (transcription): mRNA_TP53 => NonActive_TP53
   inhibitor: Active_BCL6
625. Regulation_of_TP53_on_RAD51_using_Transcription Regulation (transcription): mRNA_RAD51 => NonActive_RAD51
   inhibitor: Active_TP53
626. Regulation_of_TP53_on_PCNA_using_Transcription Regulation (transcription): mRNA_PCNA => Active_PCNA
   catalyst: Active_TP53
627. Regulation_of_NF-Y_on_PCNA_using_Transcription Regulation (transcription): mRNA_PCNA => Active_PCNA
   catalyst: Active_NF-Y (trimer) transcription factor
628. Regulation_of_NFkB_on_IL6_using_Transcription Regulation (transcription): mRNA_IL6 => Active_IL6
   catalyst: Active_Nuclear factor kappa-B
629. Regulation_of_NFkB_on_CCL2_using_Transcription Regulation (transcription): mRNA_CCL2 => Active_CCL2
   catalyst: Active_Nuclear factor kappa-B
630. Regulation_of_TP53_on_DAPK1_using_Transcription Regulation (transcription): mRNA_DAPK1 => NonActive_DAPK1
   catalyst: Active_TP53
631. Regulation_of_SMAD2_on_DAPK1_using_Transcription Regulation (transcription): mRNA_DAPK1 => NonActive_DAPK1
   catalyst: Active_SMAD2
632. Regulation_of_ID3_on_ATOH1_using_Transcription Regulation (transcription): mRNA_ATOH1 => NonActive_ATOH1
   inhibitor: Active_ID3
633. Regulation_of_PAX5_on_PDCD1_using_Transcription Regulation (transcription): mRNA_PDCD1 => Active_PDCD1
   inhibitor: Active_PAX5
634. Regulation_of_ID2_on_ATOH1_using_Transcription Regulation (transcription): mRNA_ATOH1 => NonActive_ATOH1
   inhibitor: Active_ID2
635. Regulation_of_ID1_on_ATOH1_using_Transcription Regulation (transcription): mRNA_ATOH1 => NonActive_ATOH1
   inhibitor: Active_ID1
636. Regulation_of_PAX5_on_CD19_using_Transcription Regulation (transcription): mRNA_CD19 => Active_CD19
   catalyst: Active_PAX5
637. Regulation_of_PAX5_on_CD79A_using_Transcription Regulation (transcription): mRNA_CD79A => Active_CD79A
   catalyst: Active_PAX5
638. Regulation_of_PAX5_on_CSF1R_using_Transcription Regulation (transcription): mRNA_CSF1R => Active_CSF1R
   inhibitor: Active_PAX5
639. Regulation_of_MAF_on_IL10_using_Transcription Regulation (transcription): mRNA_IL10 => Active_IL10
   catalyst: Active_MAF
640. Regulation_of_SIX1_on_PAX2_using_Transcription Regulation (transcription): mRNA_PAX2 => NonActive_PAX2
   catalyst: Active_SIX1
641. Regulation_of_SIX1_on_EYA1_using_Transcription Regulation (transcription): mRNA_EYA1 => Active_EYA1
   inhibitor: Active_SIX1
642. Regulation_of_FOXI1_on_SIX1_using_Transcription Regulation (transcription): mRNA_SIX1 => NonActive_SIX1
   catalyst: Active_FOXI1
643. Regulation_of_STAT1_on_CASP1_using_Transcription Regulation (transcription): mRNA_CASP1 => NonActive_CASP1
   catalyst: Active_STAT1
644. Regulation_of_NOTCH1_on_ATOH1_using_Transcription Regulation (transcription): mRNA_ATOH1 => NonActive_ATOH1
   inhibitor: Active_NOTCH1
645. Regulation_of_POU4F3_on_NTF3_using_Transcription Regulation (transcription): mRNA_NTF3 => Active_NTF3
   catalyst: Active_POU4F3
646. Regulation_of_NOTCH1_on_HES5_using_Transcription Regulation (transcription): mRNA_HES5 => NonActive_HES5
   catalyst: Active_NOTCH1
647. Regulation_of_NOTCH1_on_SOX2_using_Transcription Regulation (transcription): mRNA_SOX2 => Active_SOX2
   catalyst: Active_NOTCH1
648. Regulation_of_POU4F3_on_LHX3_using_Transcription Regulation (transcription): mRNA_LHX3 => Active_LHX3
   catalyst: Active_POU4F3
649. Regulation_of_NOTCH1_on_BMP4_using_Transcription Regulation (transcription): mRNA_BMP4 => NonActive_BMP4
   catalyst: Active_NOTCH1
650. Regulation_of_NFkB_on_CXCL2_using_Transcription Regulation (transcription): mRNA_CXCL2 => Active_CXCL2
   catalyst: Active_Nuclear factor kappa-B
651. Regulation_of_NFkB_on_ICAM1_using_Transcription Regulation (transcription): mRNA_ICAM1 => Active_ICAM1
   catalyst: Active_Nuclear factor kappa-B
652. Regulation_of_MYC_on_CDKN1A_using_Transcription Regulation (transcription): mRNA_CDKN1A => NonActive_CDKN1A
   inhibitor: Active_MYC
653. Regulation_of_NOTCH1_on_JAG1_using_Transcription Regulation (transcription): mRNA_JAG1 => NonActive_JAG1
   catalyst: Active_NOTCH1
654. Regulation_of_JAG1_on_NOTCH1_using_Transcription Regulation (transcription): mRNA_NOTCH1 => Active_NOTCH1
   catalyst: Active_JAG1
655. Regulation_of_TP53_on_EGFR_using_Transcription Regulation (transcription): mRNA_EGFR => NonActive_EGFR
   catalyst: Active_TP53
656. Regulation_of_RUNX1_on_MIR106A_using_Transcription Regulation (transcription): mRNA_MIR106A => Active_MIR106A
   inhibitor: Active_RUNX1
657. Regulation_of_EYA1_on_FGF3_using_Transcription Regulation (transcription): mRNA_FGF3 => NonActive_FGF3
   catalyst: Active_EYA1
658. Regulation_of_EGR1_on_CDKN1A_using_Transcription Regulation (transcription): mRNA_CDKN1A => NonActive_CDKN1A
   catalyst: Active_EGR1
659. Regulation_of_EGR1_on_EGFR_using_Transcription Regulation (transcription): mRNA_EGFR => NonActive_EGFR
   catalyst: Active_EGR1
660. Regulation_of_STAT1_on_FAS_using_Transcription Regulation (transcription): mRNA_FAS => Active_FAS
   catalyst: Active_STAT1
661. Regulation_of_MAPK14_on_MAPK1_using_Transcription Regulation (transcription): mRNA_MAPK1 => NonActive_MAPK1
   inhibitor: Active_MAPK14
662. Regulation_of_SMAD2_on_GNRHR_using_Transcription Regulation (transcription): mRNA_GNRHR => NonActive_GNRHR
   catalyst: Active_SMAD2
663. Regulation_of_RUNX1_on_CSF1R_using_Transcription Regulation (transcription): mRNA_CSF1R => Active_CSF1R
   catalyst: Active_RUNX1
664. Regulation_of_MYC_on_MIR17_using_Transcription Regulation (transcription): mRNA_MIR17 => Active_MIR17
   catalyst: Active_MYC
665. Regulation_of_NFkB_on_IL10_using_Transcription Regulation (transcription): mRNA_IL10 => Active_IL10
   catalyst: Active_Nuclear factor kappa-B
666. Regulation_of_SMAD4_on_GNRHR_using_Transcription Regulation (transcription): mRNA_GNRHR => NonActive_GNRHR
   catalyst: Active_SMAD4
667. Regulation_of_RBPJ_on_HES5_using_Transcription Regulation (transcription)